beauvericin biosynthetic gene cluster (FunBGCs FBGC00391)

Organism: Beauveria bassiana ATCC 7159
Core enzymes: NRPS

Genes, in cluster order
- kivr (ACI30654.1; 462 aa, -): ketoisovalerate reductase KIVR
- bbBeas (ACI30655.1; 3189 aa, +): nonribosomal peptide synthetase BbBeas

References: PMID 18804027, doi:10.1016/j.chembiol.2008.07.011